Reaction: H2O + O-Phosphocholine-Rab1b-mantGTP <-> Phosphate + O-Phosphocholine-Rab1b-mantdGDP (SABIO-RK)

Legionella pneumophila: Acting on GTP to facilitate cellular and subcellular movement (EC 3.6.5), lepB (Q5ZSM7), RAB1B (Q9H0U4). Source: Reversible phosphocholination of Rab proteins by Legionella pneumophila effector proteins (PMID 22307087).
  - H2O + O-Phosphocholine-Rab1b-mantGTP => Phosphate + O-Phosphocholine-Rab1b-mantdGDP